Protoporphyrin-IX biosynthesis in Francisella tularensis subsp. tularensis (strain WY96-3418)

Class: Porphyrin-containing compound metabolism

Sub-pathway: 5-aminolevulinate from L-glutamyl-tRNA(Glu)
Step 1 of 2: Glutamyl-tRNA reductase, gene hemA (FTW_0258), UniProt A4IWC0, EC 1.2.1.70
  (S)-4-amino-5-oxopentanoate + tRNA(Glu) + NADP(+) = L-glutamyl-tRNA(Glu) + NADPH + H(+) [RHEA:12344]
  Function: Catalyzes the NADPH-dependent reduction of glutamyl-tRNA(Glu) to glutamate 1-semialdehyde (GSA).
  Evidence for the pathway: by sequence model
Step 2 of 2: Glutamate-1-semialdehyde 2,1-aminomutase, gene hemL (FTW_0820), UniProt A4IXN8, EC 5.4.3.8
  (S)-4-amino-5-oxopentanoate = 5-aminolevulinate [RHEA:14265]
  Cofactors: pyridoxal 5'-phosphate
  Location: Cytoplasm
  Evidence for the pathway: by sequence model

Sub-pathway: coproporphyrinogen-III from 5-aminolevulinate
Step 2 of 4: Porphobilinogen deaminase, gene hemC (FTW_1818), UniProt A4IZY4, EC 2.5.1.61
  4 porphobilinogen + H2O = hydroxymethylbilane + 4 NH4(+) [RHEA:13185]
  Cofactors: dipyrromethane
  Function: Tetrapolymerization of the monopyrrole PBG into the hydroxymethylbilane pre-uroporphyrinogen in several discrete steps.
  Evidence for the pathway: by sequence model
Step 4 of 4: Uroporphyrinogen decarboxylase, gene hemE (FTW_0123), UniProt A4IW07, EC 4.1.1.37
  uroporphyrinogen III + 4 H(+) = coproporphyrinogen III + 4 CO2 [RHEA:19865]
  Location: Cytoplasm
  Evidence for the pathway: by sequence model

Sub-pathway: protoporphyrinogen-IX from coproporphyrinogen-III (O2 route)
Step 1 of 1: Oxygen-dependent coproporphyrinogen-III oxidase, gene hemF (FTW_0975), UniProt A4IY09, EC 1.3.3.3
  coproporphyrinogen III + O2 + 2 H(+) = protoporphyrinogen IX + 2 CO2 + 2 H2O [RHEA:18257]
  Cofactors: a divalent metal cation
  Location: Cytoplasm
  Evidence for the pathway: by sequence model
